acadesine
Rattus norvegicus, Comparative Toxicogenomics Database, MeSH C011651

Acadesine results in increased phosphorylation of protein:
- Acaca (PMID 22496244)
- Prkaa1 (PMID 33676887)

Acadesine results in increased expression of mRNA:
- Ppargc1a (PMID 22496244)

Interactions in context:
- acadesine inhibits the reaction [tert-Butylhydroperoxide results in decreased expression of ACADS mRNA] (PMID 26989860)
- acadesine inhibits the reaction [tert-Butylhydroperoxide results in decreased expression of and results in decreased activity of ACADS protein] (PMID 26989860)
- acadesine inhibits the reaction [AGT protein results in decreased expression of GJA1 protein] (PMID 33676887)
- acadesine inhibits the reaction [AGT protein results in decreased expression of GJA5 protein] (PMID 33676887)
- dorsomorphin inhibits the reaction [acadesine inhibits the reaction [AGT protein results in decreased expression of GJA1 protein]] (PMID 33676887)
- acadesine inhibits the reaction [tert-Butylhydroperoxide results in increased expression of BAX protein] (PMID 26989860)
- acadesine inhibits the reaction [tert-Butylhydroperoxide results in decreased expression of BCL2 protein] (PMID 26989860)
- acadesine inhibits the reaction [tert-Butylhydroperoxide results in increased cleavage of CASP3 protein] (PMID 26989860)
- acadesine inhibits the reaction [Acrylamide results in increased expression of CYP2E1 protein] (PMID 33545342)
- acadesine inhibits the reaction [glycidamide results in increased expression of CYP2E1 protein] (PMID 33545342)
- acadesine inhibits the reaction [Smoke results in increased expression of EDNRA protein] (PMID 36183783)
- acadesine inhibits the reaction [Smoke results in increased expression of EDNRB protein] (PMID 36183783)
- acadesine inhibits the reaction [Acrylamide results in increased phosphorylation of MAPK1 protein] (PMID 33545342)
- acadesine inhibits the reaction [glycidamide results in increased phosphorylation of MAPK1 protein] (PMID 33545342)
- acadesine inhibits the reaction [Acrylamide results in increased phosphorylation of MAPK3 protein] (PMID 33545342)
- acadesine inhibits the reaction [glycidamide results in increased phosphorylation of MAPK3 protein] (PMID 33545342)
- acadesine inhibits the reaction [tert-Butylhydroperoxide results in decreased expression of PPARA mRNA] (PMID 26989860)
- acadesine inhibits the reaction [tert-Butylhydroperoxide results in decreased expression of PPARA protein] (PMID 26989860)
- Dietary Fats promotes the reaction [acadesine results in increased expression of PPARGC1A mRNA] (PMID 22496244)
- acadesine inhibits the reaction [Smoke results in decreased phosphorylation of PRKAA1 protein] (PMID 36183783)

Effects on cell and tissue processes:
- acadesine inhibits the reaction [tert-Butylhydroperoxide results in increased apoptotic process], in Myocytes, Cardiac, Cells, Cultured (PMID 26989860)
- acadesine inhibits the reaction [tert-Butylhydroperoxide results in decreased ATP biosynthetic process], in Myocytes, Cardiac, Cells, Cultured (PMID 26989860)
- [2-(2-amino-3-methoxyphenyl)-4H-1-benzopyran-4-one co-treated with acadesine] inhibits the reaction [Acrylamide results in decreased cellular metabolic process], in PC12 Cells (PMID 33545342)
- acadesine inhibits the reaction [Acrylamide results in decreased cellular metabolic process], in PC12 Cells (PMID 33545342)
- acadesine inhibits the reaction [glycidamide results in decreased cellular metabolic process], in PC12 Cells (PMID 33545342)
- acadesine inhibits the reaction [Smoke results in increased positive regulation of vasoconstriction], in Mesenteric Arteries (PMID 36183783)
- acadesine inhibits the reaction [[Acrylamide affects reactive oxygen species metabolic process] which results in increased abundance of Reactive Oxygen Species], in PC12 Cells, Intracellular Space (PMID 33545342)
- acadesine inhibits the reaction [[glycidamide affects reactive oxygen species metabolic process] which results in increased abundance of Reactive Oxygen Species], in PC12 Cells, Intracellular Space (PMID 33545342)
- acadesine affects regulation of heart rate, in Heart (PMID 33676887)
